Reaction: diphosphate + Pinolenyl-coa + AMP = Pinolenic acid (18:3(5Z,9Z,12Z)) + ATP + CoA
Not balanced or not checked.

The same reaction in each source database:
- BiGG: AMP C10H12N5O7P + Diphosphate + Pinolenyl-coa = ATP C10H12N5O13P3 + Coenzyme A + Pinolenic acid (18:3(5Z,9Z,12Z))
- ModelSEED: ATP + CoA + pinolenic acid (18:3(5Z,9Z,12Z)) = PPi + AMP + pinolenyl-coa

Names: Pinolenic acid:CoA ligase (AMP-forming); R_PACOAL

Source identifiers: BiGG PACOAL, ModelSEED rxn34756
MetaNetX MNXR102318
